Pathway figure: RAF activation of the MAPK/ERK pathway
Paper: Paradoxical oncogenesis and the long term consequences of BRAF inhibition in melanoma. Geoffrey T. Gibney, et al. Nat Rev Clin Oncol. ;10(7):390-399. PMC3983565, Figure 1
Automatic matches of the figure's words to Homo sapiens gene names (unchecked): NRAS, BRAF, HRAS, KRAS, MAP2K2, ARAF, RAF1, MAP2K1, MAPK3, MAPK1

Caption: RAF activation of the MAPK/ERK pathway. Under normal conditions, the growth signalling cascades are initiated through binding of growth factors to growth factor receptor tyrosine kinase receptors at the cell surface. The GTPase RAS is then recruited to the plasma membrane, leading to its activation. RAS binds to and promotes dimer formation of the RAF family of kinases, a process crucial for kinase activation and downstream signal transduction.
